MNXR206436: reaction in the MetaNetX namespace

Reaction: PMF (MNXM01) [side 1] + Propranolol glucuronide (MNXM1375529) [side 1] = PMF (MNXM01) [side 2] + Propranolol glucuronide (MNXM1375529) [side 2]
Mass and charge balanced. Transport between compartments.

The same reaction in each source database:
- VMH PROPL_GLCt2: h [extracellular] + Propranolol Glucuronide [extracellular] => h [cytosol] + Propranolol Glucuronide [cytosol]
- VMH PROPL_GLCt2pp: h [periplasm] + Propranolol Glucuronide [periplasm] => h [cytosol] + Propranolol Glucuronide [cytosol]
